SEPTIN10 (Homo sapiens): relations recorded in Comparative Toxicogenomics Database
Gene-to-gene relations here were derived automatically, often by joining two papers through a shared chemical. They need not mean that one gene acts on the other.

SEPTIN10 has its expression controlled by FGF2 [PMID 37664457]; NOG [PMID 27188386]; PPARG [PMID 16197558].
SEPTIN10 has its state changed by AQP7 [PMID 11972053, 32406909]; AQP9 [PMID 11972053, 19341753, 32406909]; AS3MT [PMID 28537708, 32406909]; CTSL [PMID 23968587, 32406909]; GSTO1 [PMID 16930657, 32406909]; PNP [PMID 12928150, 19248796, 32406909]; SLCO1B1 [PMID 16479312, 32406909].
SEPTIN10 is affected by 2,2',4,4'-Tetrabromodiphenyl ether [PMID 31675489]; 2,4,6-tribromophenol [PMID 31675489]; 2,4-dibromophenyl 2,4,6-tribromophenyl ether [PMID 31675489]; 2-palmitoylglycerol [PMID 37199045]; 3,3',5,5'-tetrabromobisphenol A [PMID 31675489]; Cuprizon [PMID 34122009]; FR900359 [PMID 37730182]; N(alpha)-methyl-L-tryptophan [PMID 31054353]; aflatoxin B1 [PMID 27153756, 30157460]; all-trans-retinoic acid [PMID 33167477]; aristolochic acid A [PMID 33212167]; arsenite(3-) [PMID 32406909]; bisphenol A [PMID 31675489]; ciglitazone [PMID 16197558]; copper(II) sulfate [PMID 19549813]; cyclosporin A [PMID 25562108]; decabromodiphenyl ether [PMID 31675489]; dorsomorphin [PMID 27188386]; fenpyroximate [PMID 33512557]; ivermectin [PMID 32959892]; potassium dichromate [PMID 23718831]; pyrimidifen [PMID 33512557]; silicon dioxide [PMID 25351596]; trichostatin A [PMID 26272509, 27188386]; valproic acid [PMID 23179753, 25979313, 27188386, 29154799].
SEPTIN10 is in a complex with G3BP1.